13C-labeled amino acid incorporation into paraherquamide A in Penicillium cf
Fungal Origins of the Bicyclo[2.2.2]diazaoctane Ring System of Prenylated Indole Alkaloids. Jennifer M. Finefield, et al. J Nat Prod. ;75(4):812-833. PMC3485739, S9

(A) 13C-labeled amino acid incorporation into paraherquamide A in Penicillium cf. canescens. (B) Proposed biosynthetic pathway for the conversion of l-isoleucine to 3(S)-methyl-l-proline.
